Schematic representation of the biosynthetic pathway of methionine and the  metabolism of AdoMet
S-adenosyl-l-methionine is an effector in the  posttranscriptional autoregulation of the cystathionine γ-synthase gene  in Arabidopsis. Yukako Chiba, et al. Proc Natl Acad Sci U S A. 2003 Sep 2;100(18):10225-10230. PMC193543, F1

Schematic representation of the biosynthetic pathway of methionine and the metabolism of AdoMet. Dashed arrows represent multiple reactions. Hcy, l-homocysteine; AdoHcy, S-adenosyl-Hcy; MTA, 5′-deoxy-5′-(methylthio)adenosine; ACC, 1-aminocyclopropane-1-carboxylic acid; SMM, S-methyl-l-methionine; dcAdoMet, decarboxylated AdoMet.

Automatic matches of the figure's words to Homo sapiens gene names (unchecked): MET, ACACA, ACACB
